Purine and Pyrimidine Biosynthesis in Escherichia coli SMS-3-5
Subsystem of iEcSMS35_1347, a genome-scale metabolic model of Escherichia coli SMS-3-5. It holds 26 reactions and 22 genes.

1. Phosphoribosylaminoimidazole carboxylase (mutase rxn), EC 5.4.99.18
   5-amino-1-(5-phospho-D-ribosyl)imidazole-4-carboxylate ⇌ 5-phosphoribosyl-5-carboxyaminoimidazole  (cytosol)
   Genes: purE
   Rhea 13194, 13196; KEGG R07405; MetaNetX MNXR95645

2. CTP synthase (glutamine), EC 6.3.4.2
   ATP + L-Glutamine + H2O + UTP → ADP + CTP + L-Glutamate + 2 H+ + Phosphate  (cytosol)
   Genes: pyrG
   Rhea 26427, 26429; KEGG R00573; MetaNetX MNXR96945

3. Dihydoorotic acid dehydrogenase (quinone8)
   (S)-Dihydroorotate + Ubiquinone-8 → Orotate + Ubiquinol-8  (cytosol)
   Genes: pyrD
   Rhea 28689, 28688; MetaNetX MNXR97418

4. Orotate phosphoribosyltransferase, EC 2.4.2.10
   Orotidine 5'-phosphate + Diphosphate ⇌ Orotate + 5-Phospho-alpha-D-ribose 1-diphosphate  (cytosol)
   Genes: pyrE
   Rhea 10381, 10383; KEGG R01870; MetaNetX MNXR102231

5. Glutamine phosphoribosyldiphosphate amidotransferase, EC 2.4.2.14
   L-Glutamine + H2O + 5-Phospho-alpha-D-ribose 1-diphosphate → L-Glutamate + Diphosphate + 5-Phospho-beta-D-ribosylamine  (cytosol)
   Genes: purF
   Rhea 14905, 14908; KEGG R01072; MetaNetX MNXR100287

6. Phosphoribosylglycinamide synthase, EC 6.3.4.13
   ATP + Glycine + 5-Phospho-beta-D-ribosylamine ⇌ ADP + N1-(5-Phospho-D-ribosyl)glycinamide + H+ + Phosphate  (cytosol)
   Genes: purD
   KEGG R04144; MetaNetX MNXR103139

7. Phosphoribosylglycinamide formyltransferase, EC 2.1.2.2
   10-Formyltetrahydrofolate + N1-(5-Phospho-D-ribosyl)glycinamide ⇌ N2-Formyl-N1-(5-phospho-D-ribosyl)glycinamide + H+ + 5,6,7,8-Tetrahydrofolate  (cytosol)
   Genes: purN
   Rhea 15053, 15054; KEGG R04325; MetaNetX MNXR99623

8. Phosphoribosylformylglycinamidine synthase, EC 6.3.5.3
   ATP + N2-Formyl-N1-(5-phospho-D-ribosyl)glycinamide + L-Glutamine + H2O → ADP + 2-(Formamido)-N1-(5-phospho-D-ribosyl)acetamidine + L-Glutamate + H+ + Phosphate  (cytosol)
   Genes: purL
   Rhea 17132, 17129; MetaNetX MNXR138721

9. Phosphoribosylaminoimidazole synthase, EC 6.3.3.1
   ATP + 2-(Formamido)-N1-(5-phospho-D-ribosyl)acetamidine → ADP + 5-amino-1-(5-phospho-D-ribosyl)imidazole + 2 H+ + Phosphate  (cytosol)
   Genes: purM
   Rhea 23033, 23032; MetaNetX MNXR138720

10. Phosphoribosylaminoimidazole carboxylase, EC 6.3.4.18
   5-amino-1-(5-phospho-D-ribosyl)imidazole + ATP + Bicarbonate → 5-phosphoribosyl-5-carboxyaminoimidazole + ADP + H+ + Phosphate  (cytosol)
   Genes: purK
   Rhea 19318, 19320; MetaNetX MNXR95644

11. Phosphoribosylaminoimidazolecarboxamide formyltransferase, EC 2.1.2.3
   10-Formyltetrahydrofolate + 5-Amino-1-(5-Phospho-D-ribosyl)imidazole-4-carboxamide ⇌ 5-Formamido-1-(5-phospho-D-ribosyl)imidazole-4-carboxamide + 5,6,7,8-Tetrahydrofolate  (cytosol)
   Genes: purH
   Rhea 22192, 22193; KEGG R04560; MetaNetX MNXR95639

12. IMP cyclohydrolase, EC 2.1.2.3, 3.5.4.10
   H2O + IMP ⇌ 5-Formamido-1-(5-phospho-D-ribosyl)imidazole-4-carboxamide  (cytosol)
   Genes: purH
   Rhea 18446, 18445; KEGG R01127; MetaNetX MNXR100783

13. GAR transformylase-T, EC 2.1.2.-
   ATP + Formate + N1-(5-Phospho-D-ribosyl)glycinamide → ADP + N2-Formyl-N1-(5-phospho-D-ribosyl)glycinamide + H+ + Phosphate  (cytosol)
   Genes: purT
   Rhea 24830, 24832; KEGG R06974; MetaNetX MNXR100042

14. Dihydroorotic acid (menaquinone-8)
   (S)-Dihydroorotate + Menaquinone 8 → Menaquinol 8 + Orotate  (cytosol)
   Genes: pyrD
   Rhea 29200, 29201; MetaNetX MNXR97421

15. Dihydroorotase, EC 3.5.2.3
   (S)-Dihydroorotate + H2O ⇌ N-Carbamoyl-L-aspartate + H+  (cytosol)
   Genes: pyrC
   Rhea 24296, 24298; KEGG R01993; MetaNetX MNXR97428

16. Aspartate carbamoyltransferase, EC 2.1.3.2
   L-Aspartate + Carbamoyl phosphate → N-Carbamoyl-L-aspartate + H+ + Phosphate  (cytosol)
   Genes: (pyrI and pyrB) or pyrB
   Rhea 20015, 20014; KEGG R01397; MetaNetX MNXR96080

17. Orotidine-5'-phosphate decarboxylase, EC 4.1.1.23
   H+ + Orotidine 5'-phosphate → CO2 + UMP  (cytosol)
   Genes: pyrF
   Rhea 11597, 11599; KEGG R00965; MetaNetX MNXR102190

18. Phosphoribosylaminoimidazolesuccinocarboxamide synthase, EC 6.3.2.6
   5-amino-1-(5-phospho-D-ribosyl)imidazole-4-carboxylate + L-Aspartate + ATP → (S)-2-[5-Amino-1-(5-phospho-D-ribosyl)imidazole-4-carboxamido]succinate + ADP + H+ + Phosphate  (cytosol)
   Genes: purC
   Rhea 22631, 22628; KEGG R04591; MetaNetX MNXR108987

19. Adenylosuccinate lyase, EC 4.3.2.2
   (S)-2-[5-Amino-1-(5-phospho-D-ribosyl)imidazole-4-carboxamido]succinate ⇌ 5-Amino-1-(5-Phospho-D-ribosyl)imidazole-4-carboxamide + Fumarate  (cytosol)
   Genes: purB
   Rhea 23920, 23923; KEGG R04559; MetaNetX MNXR108966

20. Adenylsuccinate lyase, EC 4.3.2.2
   N6-(1,2-Dicarboxyethyl)-AMP ⇌ AMP + Fumarate  (cytosol)
   Genes: purB
   Rhea 16854, 16853; KEGG R01083; MetaNetX MNXR95493

21. Fumarate dependent DHORD, EC 1.3.98.1
   (S)-Dihydroorotate + Fumarate → Orotate + Succinate  (cytosol)
   Rhea 30059, 30060; KEGG R01867; MetaNetX MNXR97425

22. Phosphoribosylaminoimidazolesuccinocarboxamide synthase, EC 6.3.2.6
   5-amino-1-(5-phospho-D-ribosyl)imidazole-4-carboxylate + L-Aspartate + ATP ⇌ (S)-2-[5-Amino-1-(5-phospho-D-ribosyl)imidazole-4-carboxamido]succinate + ADP + H+ + Phosphate  (cytosol)
   Genes: purC
   Rhea 22631, 22628; KEGG R04591; MetaNetX MNXR108987

23. Adenylosuccinate synthase, EC 6.3.4.4
   L-Aspartate + GTP + IMP → N6-(1,2-Dicarboxyethyl)-AMP + GDP + 2 H+ + Phosphate  (cytosol)
   Genes: purA
   Rhea 15755, 15756; KEGG R01135; MetaNetX MNXR95495

24. IMP dehydrogenase, EC 1.1.1.205
   H2O + IMP + NAD+ → H+ + NADH + Xanthosine 5'-phosphate  (cytosol)
   Genes: guaB
   Rhea 11711, 11710; KEGG R01130; MetaNetX MNXR100830

25. GMP synthase, EC 6.3.5.2
   ATP + L-Glutamine + H2O + Xanthosine 5'-phosphate → AMP + L-Glutamate + GMP + 2 H+ + Diphosphate  (cytosol)
   Genes: guaA
   Rhea 11680, 11682; KEGG R01231; MetaNetX MNXR100384

26. GMP reductase, EC 1.7.1.7
   GMP + 2 H+ + NADPH → IMP + NADP+ + Ammonium  (cytosol)
   Genes: guaC
   Rhea 17186, 17188; KEGG R01134; MetaNetX MNXR100382